Pathway figure: TDP-43 and PINK1 mediate CHCHD10S59L mutation–induced defects in Drosophila and in vitro
Paper: TDP-43 and PINK1 mediate CHCHD10S59L mutation–induced defects in Drosophila and in vitro. Minwoo Baek, et al. Nat Commun. 2021;12:1924. PMC7997989, F9
Automatic matches of the figure's words to Homo sapiens gene names (unchecked): CHCHD10, PINK1, C9orf72
Automatic matches of the figure's words to Mus musculus gene names (unchecked): Chchd10, Pink1, C9orf72

Caption: a CHCHD10S59L can generate cellular toxicity with or without WT CHCHD10 and its close paralog CHCHD2. The toxicity of the gain-of-function CHCHD10S59L mutant is mediated by two different pathways. TDP-43 axis: Upon CHCHD10S59L expression, TDP-43 becomes more insoluble in the cytoplasm, probably due to mitochondria-induced stresses, and accumulates in mitochondria via increased binding with CHCHD10S59L. The toxicity generated by mitochondrial TDP-43 can be mitigated by inhibitors for TDP-43 mitochondrial translocation. PINK1 axis: in response to CHCHD10S59L expression, PINK1 is stabilized and accumulates on mitochondria in an uncontrolled manner. PINK1 phosphorylates its downstream targets, including mitofusin, mitofilin, and Parkin, which results in significant mitochondrial fragmentation, maladaptive cristae formation, and excessive mitophagy. A positive feedback mechanism via PINK1 accumulation may accelerate these processes. Genetic or chemical modulation of this pathway can mitigate CHCHD10S59L-induced cellular toxicity and C9orf72 G4C2 repeat-induced degeneration. Interestingly, WT CHCHD10 expression reduces CHCHD10S59L-mediated cellular toxicity through both TDP-43 and PINK1 axes.
